cobaltiprotoporphyrin (part 1 of 2)
Homo sapiens, Comparative Toxicogenomics Database, MeSH C007095

Cobaltiprotoporphyrin affects the expression of protein:
- ADIPOQ, CD36, CEBPA, CTNNB1, CXCL8, DLK1, FABP4, MEST, PPARG, SFRP1, SHH, WNT10B (PMID 23497794)
- TP53 (PMID 24211270)

Cobaltiprotoporphyrin results in increased expression of mRNA:
- CXCL8, HMOX1, VEGFA (PMID 16309584)
- NRF1, PPARGC1A, TFAM (PMID 24041027)
- COL1A1, COL1A2 (PMID 22155307)
- ICAM1, VCAM1 (PMID 25620054)
- FOS (PMID 10381381)

Cobaltiprotoporphyrin results in increased expression of protein:
- COX4I1, NDUFB8, UQCRC1 (PMID 24041027)
- CXCL8, VEGFA (PMID 16309584)
- HMOX1 (PMID 15602829)
- MMP1 (PMID 19136476)
- NFE2L2 (PMID 17065227)
- NFKBIA (PMID 20131233)
- TP53 (PMID 18042465)

Cobaltiprotoporphyrin results in decreased expression of protein:
- AKT1, CCND1, ESR1 (PMID 24211270)
- BACH1 (PMID 17065227)
- ITGAM (PMID 22118543)

Cobaltiprotoporphyrin results in increased activity of protein:
- MAPK1, MAPK3 (PMID 18289802)
- HMOX1 (PMID 20580464)

Cobaltiprotoporphyrin results in decreased activity of protein:
- CASP3, CASP8 (PMID 16051694)

Cobaltiprotoporphyrin results in decreased susceptibility to protein:
- IL18 (PMID 18215737)
- IL1B (PMID 19428335)

Cobaltiprotoporphyrin results in increased phosphorylation of protein:
- AKT1 (PMID 24041027)

Cobaltiprotoporphyrin affects the susceptibility to protein:
- BACH1 (PMID 17065227)

Cobaltiprotoporphyrin results in increased degradation of protein:
- BACH1 (PMID 17065227)

Cobaltiprotoporphyrin affects the phosphorylation of protein:
- GSK3B (PMID 23497794)

Cobaltiprotoporphyrin results in decreased expression of mRNA:
- MMP1 (PMID 20110250)

Cobaltiprotoporphyrin affects the localization of protein:
- NFE2L2 (PMID 24041027)

Cobaltiprotoporphyrin results in decreased degradation of protein:
- NFE2L2 (PMID 17065227)

Cobaltiprotoporphyrin results in decreased expression of protein modified form:
- PARP1 (PMID 24736402)

Cobaltiprotoporphyrin affects the secretion of protein:
- TNF (PMID 23497794)

Cobaltiprotoporphyrin results in increased secretion of protein:
- VEGFA (PMID 16309584)

Interactions in context:
- cobaltiprotoporphyrin inhibits the reaction [AGT protein results in increased phosphorylation of MAPK1 protein] (PMID 20523338)
- cobaltiprotoporphyrin inhibits the reaction [AGT protein results in increased phosphorylation of MAPK3 protein] (PMID 20523338)
- cobaltiprotoporphyrin inhibits the reaction [IL18 protein results in decreased phosphorylation of AKT1 protein] (PMID 18215737)
- cobaltiprotoporphyrin inhibits the reaction [ALB protein results in increased expression of TIMP1 protein] (PMID 21163135)
- cobaltiprotoporphyrin promotes the reaction [ALB protein results in increased expression of HMOX1 protein] (PMID 21163135)
- cobaltiprotoporphyrin affects the reaction [BACH1 protein affects the expression of HMOX1 mRNA] (PMID 17065227)
- cobaltiprotoporphyrin affects the reaction [BACH1 protein affects the expression of HMOX1 protein] (PMID 17065227)
- [[cobaltiprotoporphyrin results in decreased expression of BACH1 protein] co-treated with [cobaltiprotoporphyrin results in increased expression of NFE2L2 protein]] results in increased expression of HMOX1 mRNA (PMID 17065227)
- [[cobaltiprotoporphyrin results in decreased expression of BACH1 protein] co-treated with [cobaltiprotoporphyrin results in increased expression of NFE2L2 protein]] results in increased expression of HMOX1 protein (PMID 17065227)
- [cobaltiprotoporphyrin co-treated with IL1B protein] results in increased expression of BGLAP mRNA (PMID 22155307)
- cobaltiprotoporphyrin inhibits the reaction [IL1B protein results in decreased secretion of BGLAP protein] (PMID 21954917)
- [cobaltiprotoporphyrin co-treated with IL1B protein] results in increased expression of BMP2 mRNA (PMID 22155307)
- cobaltiprotoporphyrin inhibits the reaction [Glucose results in decreased expression of BMP2 mRNA] (PMID 19924377)
- BRD4 mutant form promotes the reaction [cobaltiprotoporphyrin promotes the reaction [NFE2L2 protein binds to HMOX1 enhancer]] (PMID 24763052)
- BRD4 mutant form promotes the reaction [cobaltiprotoporphyrin results in increased expression of and affects the localization of NFE2L2 protein] (PMID 24763052)
- BRD4 mutant form promotes the reaction [cobaltiprotoporphyrin results in increased expression of HMOX1 mRNA] (PMID 24763052)
- BRD4 mutant form promotes the reaction [cobaltiprotoporphyrin results in increased expression of HMOX1 protein] (PMID 24763052)
- cobaltiprotoporphyrin inhibits the reaction [Oxygen deficiency results in increased expression of CA9 mRNA] (PMID 34520103)
- cobaltiprotoporphyrin inhibits the reaction [Oxygen deficiency results in increased expression of CA9 protein] (PMID 34520103)
- cobaltiprotoporphyrin inhibits the reaction [Deoxycholic Acid results in increased cleavage of CASP3 protein] (PMID 21362092)
- cobaltiprotoporphyrin inhibits the reaction [FASLG protein results in increased activity of CASP3 protein] (PMID 16051694)
- cobaltiprotoporphyrin inhibits the reaction [FASLG protein results in increased cleavage of CASP3 protein] (PMID 16051694)
- cobaltiprotoporphyrin results in increased cleavage of and results in increased activity of CASP3 protein (PMID 18289802)
- cobaltiprotoporphyrin inhibits the reaction [FASLG protein results in increased activity of CASP8 protein] (PMID 16051694)
- cobaltiprotoporphyrin inhibits the reaction [Deoxycholic Acid results in increased cleavage of CASP9 protein] (PMID 21362092)
- cobaltiprotoporphyrin inhibits the reaction [IL1B protein results in increased expression of CAV1 mRNA] (PMID 22155307)
- cobaltiprotoporphyrin inhibits the reaction [Vehicle Emissions analog results in increased expression of CCL2 mRNA] (PMID 25620054)
- cobaltiprotoporphyrin inhibits the reaction [IL1B protein results in increased expression of CDKN1A mRNA] (PMID 21954917)
- cobaltiprotoporphyrin inhibits the reaction [Glucose results in decreased expression of CEACAM1 mRNA] (PMID 19924377)
- cobaltiprotoporphyrin inhibits the reaction [Glucose results in decreased secretion of CEACAM1 protein] (PMID 19924377)
- cobaltiprotoporphyrin promotes the reaction [IL1B protein inhibits the reaction [Oxygen deficiency results in increased expression of COL2A1 protein]] (PMID 23406266)
- HMOX1 mutant form inhibits the reaction [cobaltiprotoporphyrin promotes the reaction [IL1B protein inhibits the reaction [Oxygen deficiency results in increased expression of COL2A1 protein]]] (PMID 23406266)
- 2-(4-morpholinyl)-8-phenyl-4H-1-benzopyran-4-one inhibits the reaction [cobaltiprotoporphyrin results in increased expression of COX4I1 protein] (PMID 24041027)
- NFE2L2 mutant form inhibits the reaction [cobaltiprotoporphyrin results in increased expression of COX4I1 protein] (PMID 24041027)
- [cobaltiprotoporphyrin results in increased activity of HMOX1 protein] promotes the reaction [[Lipopolysaccharides co-treated with CSF1 protein] results in increased expression of IL10 protein] (PMID 20580464)
- cobaltiprotoporphyrin promotes the reaction [Vehicle Emissions analog results in increased expression of CXCL8 mRNA] (PMID 25620054)
- tin mesoporphyrin inhibits the reaction [cobaltiprotoporphyrin affects the expression of CXCL8 protein] (PMID 23497794)
- cobaltiprotoporphyrin inhibits the reaction [Tetrachlorodibenzodioxin results in increased activity of CYP1A1 protein] (PMID 20188822)
- HMOX1 protein affects the reaction [cobaltiprotoporphyrin inhibits the reaction [Tetrachlorodibenzodioxin results in increased activity of CYP1A1 protein]] (PMID 20188822)
- cobaltiprotoporphyrin inhibits the reaction [IL1B protein results in increased activity of EGR1 protein] (PMID 19428335)
- cobaltiprotoporphyrin inhibits the reaction [IL1B protein inhibits the reaction [Oxygen deficiency results in increased expression of EPAS1 protein]] (PMID 23406266)
- HMOX1 mutant form inhibits the reaction [cobaltiprotoporphyrin inhibits the reaction [IL1B protein inhibits the reaction [Oxygen deficiency results in increased expression of EPAS1 protein]]] (PMID 23406266)
- cobaltiprotoporphyrin inhibits the reaction [FASLG protein results in increased cleavage of PARP1 protein] (PMID 16051694)
- cobaltiprotoporphyrin inhibits the reaction [Oxygen deficiency results in increased expression of FLT1 protein] (PMID 25371888)
- cobaltiprotoporphyrin inhibits the reaction [IL1B protein results in increased expression of GLB1 protein] (PMID 21954917, 22155307)
- cobaltiprotoporphyrin inhibits the reaction [IL1B protein results in increased expression of HIF1A protein] (PMID 23406266)
- cobaltiprotoporphyrin inhibits the reaction [Oxygen deficiency results in increased expression of HIF1A protein] (PMID 34520103)
- cobaltiprotoporphyrin inhibits the reaction [IL1B protein results in increased expression of and results in increased localization of and results in increased secretion of HMGB1 protein] (PMID 20110250)
- cobaltiprotoporphyrin inhibits the reaction [IL1B protein results in increased expression of HMGB1 mRNA] (PMID 20110250)
- HMOX1 protein promotes the reaction [cobaltiprotoporphyrin inhibits the reaction [IL1B protein results in increased expression of and results in increased localization of and results in increased secretion of HMGB1 protein]] (PMID 20110250)
- HMOX1 protein promotes the reaction [cobaltiprotoporphyrin inhibits the reaction [IL1B protein results in increased expression of HMGB1 mRNA]] (PMID 20110250)
- [1,8-diazafluoren-one results in decreased activity of HMOX1 protein] inhibits the reaction [cobaltiprotoporphyrin results in increased expression of TP53 protein] (PMID 18042465)
- cobaltiprotoporphyrin affects the expression of and affects the activity of HMOX1 protein (PMID 23497794)
- cobaltiprotoporphyrin inhibits the reaction [IL1B protein results in decreased expression of HMOX1 protein] (PMID 21954917, 23406266)
- cobaltiprotoporphyrin inhibits the reaction [iron protoporphyrin IX results in increased expression of HMOX1 protein] (PMID 18289802)
- cobaltiprotoporphyrin promotes the reaction [Arsenic Trioxide results in increased expression of HMOX1 protein] (PMID 21327864)
- cobaltiprotoporphyrin promotes the reaction [NFE2L2 protein binds to HMOX1 enhancer] (PMID 24763052)
- cobaltiprotoporphyrin promotes the reaction [Vehicle Emissions analog results in increased expression of HMOX1 mRNA] (PMID 25620054)
- [cobaltiprotoporphyrin results in increased activity of HMOX1 protein] inhibits the reaction [Hydrogen Peroxide results in increased abundance of Reactive Oxygen Species] (PMID 23318726)
- [cobaltiprotoporphyrin results in increased activity of HMOX1 protein] which results in decreased chemical synthesis of Reactive Oxygen Species (PMID 12690112)
- [cobaltiprotoporphyrin results in increased activity of HMOX1 protein] which results in decreased susceptibility to Hydrogen Peroxide (PMID 23318726)
- cobaltiprotoporphyrin results in increased expression of and results in increased activity of HMOX1 protein (PMID 18178725, 19608869, 22118543)
- [cobaltiprotoporphyrin results in increased expression of HMOX1 protein] inhibits the reaction [Ethanol results in decreased abundance of Glutathione] (PMID 15602829)
- [cobaltiprotoporphyrin results in increased expression of HMOX1 protein] inhibits the reaction [Ethanol results in increased abundance of Malondialdehyde] (PMID 15602829)
- [cobaltiprotoporphyrin results in increased expression of HMOX1 protein] inhibits the reaction [IL1B protein results in increased abundance of Reactive Oxygen Species] (PMID 19428335)
- [cobaltiprotoporphyrin results in increased expression of HMOX1 protein] inhibits the reaction [IL1B protein results in increased degradation of Glycosaminoglycans] (PMID 18200630)
- [cobaltiprotoporphyrin results in increased expression of HMOX1 protein] which results in decreased activity of MAPK1 protein (PMID 18200630)
- [cobaltiprotoporphyrin results in increased expression of HMOX1 protein] which results in decreased activity of MAPK3 protein (PMID 18200630)
- [cobaltiprotoporphyrin results in increased expression of HMOX1 protein] which results in decreased expression of IGFBP3 protein (PMID 18200630)
- [cobaltiprotoporphyrin results in increased expression of HMOX1 protein] which results in decreased expression of MMP13 mRNA (PMID 18200630)
- [cobaltiprotoporphyrin results in increased expression of HMOX1 protein] which results in decreased expression of MMP13 protein (PMID 18200630)
- [cobaltiprotoporphyrin results in increased expression of HMOX1 protein] which results in decreased expression of MMP1 mRNA (PMID 18200630)
- [cobaltiprotoporphyrin results in increased expression of HMOX1 protein] which results in decreased expression of MMP1 protein (PMID 18200630)
- [cobaltiprotoporphyrin results in increased expression of HMOX1 protein] which results in decreased susceptibility to Ethanol (PMID 15602829)
- [cobaltiprotoporphyrin results in increased expression of HMOX1 protein] which results in decreased susceptibility to PDGFB protein (PMID 20961405)
- [cobaltiprotoporphyrin results in increased expression of HMOX1 protein] which results in increased expression of IGF1 protein (PMID 18200630)
- [cobaltiprotoporphyrin results in increased expression of HMOX1 protein] which results in increased susceptibility to Bortezomib (PMID 17895889)
- Glucose promotes the reaction [cobaltiprotoporphyrin results in increased expression of HMOX1 mRNA] (PMID 19924377)
- HMOX1 mutant form inhibits the reaction [cobaltiprotoporphyrin inhibits the reaction [IL1B protein inhibits the reaction [Oxygen deficiency results in increased expression of SOX9 protein]]] (PMID 23406266)
- HMOX1 mutant form inhibits the reaction [cobaltiprotoporphyrin inhibits the reaction [IL1B protein results in increased expression of MMP13 protein]] (PMID 23406266)
- HMOX1 mutant form inhibits the reaction [cobaltiprotoporphyrin inhibits the reaction [Lipopolysaccharides results in increased expression of TNF protein]] (PMID 20131233)
- HMOX1 mutant form inhibits the reaction [cobaltiprotoporphyrin inhibits the reaction [[Oxygen deficiency co-treated with IL1B protein] results in increased expression of TNF protein]] (PMID 23406266)
- HMOX1 protein promotes the reaction [cobaltiprotoporphyrin inhibits the reaction [IL1B protein results in increased expression of MMP1 mRNA]] (PMID 20110250)
- HMOX1 protein promotes the reaction [cobaltiprotoporphyrin inhibits the reaction [IL1B protein results in increased expression of MMP1 protein]] (PMID 20110250)
- HMOX1 protein promotes the reaction [cobaltiprotoporphyrin inhibits the reaction [IL1B protein results in increased expression of MMP3 mRNA]] (PMID 20110250)
- HMOX1 protein promotes the reaction [cobaltiprotoporphyrin inhibits the reaction [IL1B protein results in increased expression of MMP3 protein]] (PMID 20110250)
- HMOX1 protein promotes the reaction [cobaltiprotoporphyrin inhibits the reaction [IL1B protein results in increased expression of NOS2 protein]] (PMID 21954917)
- HMOX1 protein promotes the reaction [cobaltiprotoporphyrin inhibits the reaction [IL1B protein results in increased expression of PTGES protein]] (PMID 21954917)
- HMOX1 protein promotes the reaction [cobaltiprotoporphyrin inhibits the reaction [[IL1B protein results in increased expression of PTGES protein] which results in increased abundance of Dinoprostone]] (PMID 19428335)
- HMOX1 protein promotes the reaction [cobaltiprotoporphyrin inhibits the reaction [IL1B protein results in increased expression of PTGS2 protein]] (PMID 21954917)
- HMOX1 protein promotes the reaction [cobaltiprotoporphyrin inhibits the reaction [TNF protein results in increased expression of ICAM1 protein]] (PMID 19608869)
- HMOX1 protein promotes the reaction [cobaltiprotoporphyrin inhibits the reaction [TNF protein results in increased expression of IL6 protein]] (PMID 19608869)
- HMOX1 protein promotes the reaction [cobaltiprotoporphyrin inhibits the reaction [TNF protein results in increased expression of VCAM1 protein]] (PMID 19608869)
